N-(5Z,8Z,11Z,14Z)-eicosatetraenoyl-L-alanine + O2 = N-(15S)-hydroperoxy-(5Z,8Z,11Z,13E)-eicosatetraenoyl-alanine
Rhea reaction RHEA:50184

Left side:
- N-(5Z,8Z,11Z,14Z)-eicosatetraenoyl-L-alanine [N-arachidonoyl-L-alaninate]: CHEBI:132071; formula C23H36NO3, charge -1; SMILES CCCCC/C=C\C/C=C\C/C=C\C/C=C\CCCC(=O)N[C@@H](C)C(=O)[O-]
- O2 [dioxygen]: CHEBI:15379; formula O2, charge 0; SMILES O=O
Right side:
- N-(15S)-hydroperoxy-(5Z,8Z,11Z,13E)-eicosatetraenoyl-alanine [N-[(15S)-hydroperoxy-(5Z,8Z,11Z,13E)-icosatetraenoyl]alaninate]: CHEBI:132077; formula C23H36NO5, charge -1; SMILES CCCCC[C@@H](/C=C/C=C\C/C=C\C/C=C\CCCC(=O)N[C@@H](C)C(=O)[O-])OO
Reaction SMILES (left to right): CCCCC/C=C\C/C=C\C/C=C\C/C=C\CCCC(=O)N[C@@H](C)C(=O)[O-].O=O>>CCCCC[C@@H](/C=C/C=C\C/C=C\C/C=C\CCCC(=O)N[C@@H](C)C(=O)[O-])OO
Status: approved, chemically balanced.

Enzymes curated in Swiss-Prot (12 proteins, 7 organisms):
- Homo sapiens (Human): ALOX15B, Polyunsaturated fatty acid lipoxygenase ALOX15B (O15296; physiological direction left-to-right; experimental; PMID:17493578); ALOX15, Polyunsaturated fatty acid lipoxygenase ALOX15 (P16050; physiological direction left-to-right; by similarity); ALOX12, Polyunsaturated fatty acid lipoxygenase ALOX12 (P18054; physiological direction left-to-right; experimental; PMID:17493578)
- Oryctolagus cuniculus (Rabbit): ALOX15, Polyunsaturated fatty acid lipoxygenase ALOX15 (P12530; physiological direction left-to-right; experimental; PMID:17493578)
- Bos taurus (Bovine): ALOX15, Polyunsaturated fatty acid lipoxygenase ALOX15 (P27479; physiological direction left-to-right; by similarity)
- Mus musculus (Mouse): Alox15, Polyunsaturated fatty acid lipoxygenase ALOX15 (P39654; physiological direction left-to-right; by similarity); Alox12, Polyunsaturated fatty acid lipoxygenase ALOX12 (P39655; physiological direction left-to-right; by similarity)
- Pongo abelii (Sumatran orangutan) (Pongo pygmaeus abelii): ALOX15, Polyunsaturated fatty acid lipoxygenase ALOX15 (Q5RBE8; physiological direction left-to-right; by similarity)
- Rattus norvegicus (Rat): Alox12, Polyunsaturated fatty acid lipoxygenase ALOX12 (F1LQ70; physiological direction left-to-right; by similarity); Alox15, Polyunsaturated fatty acid lipoxygenase ALOX15 (Q02759; physiological direction left-to-right; by similarity); Alox15b, Polyunsaturated fatty acid lipoxygenase ALOX15B (Q8K4F2; physiological direction left-to-right; by similarity)
- Sus scrofa (Pig): ALOX15, Polyunsaturated fatty acid lipoxygenase ALOX15 (P16469; physiological direction left-to-right; by similarity)

Literature: PMID:17493578
